Iodinated (131I) human serum albumin (JP19)
KEGG drug D06479

[Efficacy]
* Diagnostic aid, Radioactive agent

[Classification]
* Anatomical Therapeutic Chemical (ATC) classification > V VARIOUS > V09 DIAGNOSTIC RADIOPHARMACEUTICALS > V09X OTHER DIAGNOSTIC RADIOPHARMACEUTICALS > V09XA Iodine (131I) compounds > V09XA03 Iodine (131I) human albumin
* Drugs listed in the Japanese Pharmacopoeia > Chemicals

[Comment]
* ATC code: V09XA03
* Chemical structure group: DG01195
* Product (DG01195): D02796<US>

[Cross-references]
* CAS: 9048-46-8
* PubChem: 47208135
